Pathway figure: Viral Activation of Cellular Metabolism
Paper: Viral Activation of Cellular Metabolism. Erica L. Sanchez, et al. Virology. ;0:609-618. PMC4424078, F1
Candidate Homo sapiens genes, from OCR of the figure and alias matching: HK2, AD5, FASN

Caption: Major metabolic pathways altered by virus infection are highlighted, glycolysis (Green), Fatty Acid Synthesis, FAS (Orange), Glutaminolysis (Purple), Pentose Phosphate Pathway, PPP (Dark Blue). Glucose enters the cell and is metabolized to glucose-6-phosphate (G-6-P) which can be shunted to the Pentose Phosphate Pathway (PPP) to support nucleotide synthesis, or to pyruvate. Pyruvate can be converted to lactate via glycolysis, which is secreted from the cell, or Acetyl-CoA (ACoA), which enters the TCA cycle. Citrate can be shunted out of the mitochondria to enter FAS. Glutamine enters the cell and is deaminated twice to form aKG and ammonia (NH3). αKG can then enter the TCA cycle. Major enzymes of carbon metabolism are in turquoise and discussed in main text.
